A KEGG ortholog group

Functional classification:
- KEGG Orthology (KO) > Brite Hierarchies > Protein families: signaling and cellular processes > Domain-containing proteins not elsewhere classified
- Domain-containing proteins not elsewhere classified > EF-hand domain-containing proteins > Calcium binding proteins

Name of this ortholog: hippocalcin-like protein 1
KEGG ortholog K23847
Symbol: HPCAL1

Genes in model organisms:
- Homo sapiens (human): HPCAL1
- Mus musculus (house mouse): Hpcal1
- Drosophila melanogaster (fruit fly): Nca
- Rattus norvegicus (rat): Hpcal1
- Danio rerio (zebrafish): hpca, hpcal1, si:ch211-245j22.3

References:
- Kobayashi M et al. Molecular cloning of a novel calcium-binding protein structurally related to hippocalcin from human brain and chromosomal mapping of its gene. Biochim Biophys Acta 1222:515-8 (1994) PMID:8038222
